# RbkR regulon

Organism: Methanosarcina acetivorans C2A
Source: RegPrecise 3
Regulator type: Transcription factor
Size: 2 genes in 1 operons
Method: comparative genomics reconstruction; positions are relative to the first gene's start codon

Regulated operons:
- rbkR-ribB. Sites: CATCTCATTATTGAGATG at -15 (score 5.9); CGTCTCAAAATTAAGGCA at 3 (score 5). Genes: rbkR (MA0547): DNA-binding HTH domain in riboflavin kinase / CTP-dependent archaeal riboflavin kinase; ribB (MA0548): 3,4-dihydroxy-2-butanone 4-phosphate synthase.

Biological process: Riboflavin biosynthesis
Effector: Flavin mononucleotide
Regulator family: [Other]
Regulator locus tag: MA0547
Regulog: RbkR - Methanosarcinales
